Pathway figure: Schematized general estrogen signaling pathway
Paper: Nudging Oligodendrocyte Intrinsic Signaling to Remyelinate and Repair: Estrogen Receptor Ligand Effects. Anna J. Khalaj, et al. J Steroid Biochem Mol Biol. ;160:43-52. PMC5233753, F1
Text mining of the figure suggests these Homo sapiens genes: DKK1, MTOR, CTNNB1
Text mining of the figure suggests these Mus musculus genes: ras, Dkk1, Mtor, Ctnnb1

Caption: Schematized general estrogen signaling pathway. Endogenous estrogens and estrogen receptor (ER) agonists can activate cell and nuclear membrane-bound ERs. Binding induces dimerization and translocation of ERs to the nucleus, where they exert effects on transcription. Binding can also affect intracellular signaling pathways, including PI3K/Akt/mTOR, Wnt, and Notch, ultimately influencing gene expression. ERα and β each activate the PI3K/Akt/mTOR pathway, and activation of PI3K inhibits Notch. ERα activation inhibits dickkopf WNT signaling pathway inhibitor 1 (DKK1), resulting in β-catenin stabilization. The cell type-specific molecular mechanisms mediating the effects listed here have yet to be parsed out for neural cells.
